Text mining of the figure suggests these Homo sapiens genes: APC, LRP6, LRP5, BCL9, CDH8
Text mining of the figure suggests these Mus musculus genes: Apc, Lrp6, Lrp5, Bcl9, Cdh8

Caption: Wnt signaling pathway: Binding of Wnt to frizzled receptors (FZD) and LRP5/6; phosphorylation of LRP5/6 by GSK-3β; CK1α attracts the Dvl to the membrane and then inhibits the destruction complex; β-catenin in the cytoplasm is translocated to the nucleus, dislodging Groucho repressor and recruiting various BCL9 co-factors by binding to LEF/TCF. BCL9 and CBP/p300 permit the transcription of Wnt targeted genes, which are involved in cell differentiation, proliferation, and adhesion.
Paper: Dysregulation of Multiple Signaling Neurodevelopmental Pathways during Embryogenesis: A Possible Cause of Autism Spectrum Disorder. Jyoti Upadhyay, et al. Cells. 2021 Apr;10(4):958. PMC8074600, F1
Pathway figure: Dysregulation of Multiple Signaling Neurodevelopmental Pathways during Embryogenesis: A Possible Cause of Autism Spectrum Disorder
